Organism: Homo sapiens
Source: CollecTRI2
Regulator class: transcription cofactor
Content: signed links from curated resources and from text mining of abstracts (ExTRI2); counts in brackets are statements of an increase or a decrease

Activated targets (12):
- SIAH1 (siah E3 ubiquitin protein ligase 1): ExTRI2; PMID 12417719
- ESR1 (estrogen receptor 1): ExTRI2; PMID 24656476
- CCND1 (cyclin D1): ExTRI2; PMID 22037769
- HIF1A (hypoxia inducible factor 1 subunit alpha): ExTRI2 (3 up, 1 down); PMID 22354750, 15210114, 17003045, 32471123, 25090972, 19712206, 26859780, 35994813
- IL17A (interleukin 17A): ExTRI2; PMID 28338984
- GPX4 (glutathione peroxidase 4): ExTRI2 (2 up, 0 down); PMID 32042051
- CDKN1A (cyclin dependent kinase inhibitor 1A): ExTRI2; PMID 12417719
- AR (androgen receptor): ExTRI2; PMID 23518348, 26160177, 24445292
- HIPK2 (homeodomain interacting protein kinase 2): ExTRI2; PMID 19043406
- CYP24A1 (cytochrome P450 family 24 subfamily A member 1): ExTRI2; PMID 16141343
- AKR1C3 (aldo-keto reductase family 1 member C3): ExTRI2; PMID 26160177
- YAP1 (Yes1 associated transcriptional regulator): ExTRI2 (5 up, 0 down); PMID 25438054, 31837334

Repressed targets (38):
- GPS2 (G protein pathway suppressor 2): ExTRI2; PMID 26070566
- USP19 (ubiquitin specific peptidase 19): ExTRI2; PMID 32798288
- CEBPD (CCAAT enhancer binding protein delta): ExTRI2 (1 up, 2 down); PMID 22037769
- CDKN1B (cyclin dependent kinase inhibitor 1B): ExTRI2; PMID 31911617
- TNF (tumor necrosis factor): ExTRI2; PMID 10738599
- HSPA5 (heat shock protein family A (Hsp70) member 5): ExTRI2 (1 up, 1 down); PMID 35816252
- LAT2 (linker for activation of T cells family member 2): ExTRI2; PMID 31837334
- TYK2 (tyrosine kinase 2): ExTRI2; PMID 24833526
- DYRK2 (dual specificity tyrosine phosphorylation regulated kinase 2): ExTRI2; PMID 26580787, 22878263
- SMAD7 (SMAD family member 7): ExTRI2 (0 up, 2 down); PMID 22570175
- AKAP1 (A-kinase anchoring protein 1): ExTRI2 (0 up, 3 down); PMID 22099302, 27136357, 18323779
- MAPK8 (mitogen-activated protein kinase 8): ExTRI2 (0 up, 2 down); PMID 10207103, 12411493
- TES (testin LIM domain protein): ExTRI2 (0 up, 2 down); PMID 30063986
- EGLN3 (egl-9 family hypoxia inducible factor 3): ExTRI2 (0 up, 2 down); PMID 17003045, 19712206, 16958618
- SENP7 (SUMO specific peptidase 7): ExTRI2; PMID 31825833
- CD274 (CD274 molecule): ExTRI2; PMID 35154166
- CHEK2 (checkpoint kinase 2): ExTRI2 (0 up, 2 down); PMID 26751770
- ZNF423 (zinc finger protein 423): ExTRI2 (1 up, 1 down); PMID 35313831, 27864366
- EBF1 (EBF transcription factor 1): ExTRI2 (1 up, 1 down); PMID 33155406
- TP53BP2 (tumor protein p53 binding protein 2): ExTRI2 (0 up, 2 down); PMID 23644657
- DNM1L (dynamin 1L): ExTRI2; PMID 32164721
- NCOR1 (nuclear receptor corepressor 1): ExTRI2; PMID 16141343
- EIF2AK3 (eukaryotic translation initiation factor 2 alpha kinase 3): ExTRI2; PMID 19712206
- TRAF2 (TNF receptor associated factor 2): ExTRI2 (0 up, 2 down); PMID 14645526, 12411493
- HMOX1 (heme oxygenase 1): ExTRI2 (1 up, 3 down); PMID 32042051
- PPP1R12A (protein phosphatase 1 regulatory subunit 12A): ExTRI2; PMID 19744480, 35879418
- PPARG (peroxisome proliferator activated receptor gamma): ExTRI2; PMID 22294748, 26380945, 27864366
- CTNNB1 (catenin beta 1): ExTRI2 (0 up, 2 down); PMID 17463182, 27864366
- FLNC (filamin C): ExTRI2 (0 up, 2 down); PMID 30063986
- MFN1 (mitofusin 1): ExTRI2 (0 up, 2 down); PMID 32164721
- SPRY4 (sprouty RTK signaling antagonist 4): ExTRI2; PMID 16888801
- NFE2L2 (NFE2 like bZIP transcription factor 2): ExTRI2 (1 up, 5 down); PMID 23645672, 36481701, 25807533
- TREM2 (triggering receptor expressed on myeloid cells 2): ExTRI2; PMID 10738599
- WNT10B (Wnt family member 10B): ExTRI2 (0 up, 2 down); PMID 27864366
- HDAC3 (histone deacetylase 3): ExTRI2; PMID 25997740
- TPX2 (TPX2 microtubule nucleation factor): ExTRI2 (0 up, 2 down); PMID 17716627
- NR3C1 (nuclear receptor subfamily 3 group C member 1): ExTRI2; PMID 33396678
- TNK2 (tyrosine kinase non receptor 2): ExTRI2 (0 up, 2 down); PMID 23208506

Targets with no sign in the literature, given a positive sign by the database's default rules (16):
- BMP4 (bone morphogenetic protein 4): ExTRI2; PMID 27864366
- CCAR2 (cell cycle and apoptosis regulator 2): ExTRI2; PMID 35913115
- DCC (DCC netrin 1 receptor): ExTRI2; PMID 14645526
- EAF2 (ELL associated factor 2): ExTRI2; PMID 27058417
- HES6 (hes family bHLH transcription factor 6): ExTRI2; PMID 21037926
- KDM3A (lysine demethylase 3A): ExTRI2; PMID 21037926
- POU2AF1 (POU class 2 homeobox associating factor 1): ExTRI2; PMID 14645526
- PSMD4 (proteasome 26S subunit ubiquitin receptor, non-ATPase 4): ExTRI2; PMID 19240029
- RBBP8 (RB binding protein 8, endonuclease): ExTRI2; PMID 36155803
- SH3RF1 (SH3 domain containing ring finger 1): ExTRI2; PMID 21586138
- SOX9 (SRY-box transcription factor 9): ExTRI2; PMID 21037926
- SPRY2 (sprouty RTK signaling antagonist 2): ExTRI2; PMID 21659512
- SQSTM1 (sequestosome 1): ExTRI2; PMID 36481701
- TINF2 (TERF1 interacting nuclear factor 2): ExTRI2; PMID 22064479
- VAV1 (vav guanine nucleotide exchange factor 1): ExTRI2; PMID 14645526
- ZNF521 (zinc finger protein 521): ExTRI2; PMID 33155406

Regulator: SIAH2 (siah E3 ubiquitin protein ligase 2)
